Ecoli-GEM: Murein Biosynthesis
Organism: Escherichia coli str. K-12 substr. MG1655
15 reactions and 19 genes.

- 2 Undecaprenyl-diphospho-N-acetylmuramoyl-(N-acetylglucosamine)-L-ala-D-glu-meso-2,6-diaminopimeloyl-D-ala-D-ala [cytosol] -> 2 H+ [cytosol] + Two linked disacharide pentapeptide murein units (uncrosslinked, middle of chain) [periplasm] + 2 Undecaprenyl diphosphate [cytosol]. Murein polymerizing transglycosylase, encoded by (murJ and ftsW and mtgA) or (mrcA and murJ and ftsW) or (pbpC and murJ and ftsW) or (mrcB and murJ and ftsW). MetaNetX MNXR143249.
- Two linked disacharide pentapeptide murein units (uncrosslinked, middle of chain) -> D-Alanine + Two disacharide linked murein units, pentapeptide crosslinked tetrapeptide (A2pm->D-ala) (middle of chain) in the periplasm. Murein crosslinking transpeptidase 1A:(A2pm->D-ala) (periplasm), encoded by (mrdA and ftsI and mrcA) or (mrdA and ftsI and mrcB). MetaNetX MNXR101426.
- H2O + Two disacharide linked murein units, pentapeptide crosslinked tetrapeptide (A2pm->D-ala) (middle of chain) -> D-Alanine + Two disacharide linked murein units, tetrapeptide corsslinked tetrapeptide (A2pm->D-ala) (middle of chain) in the periplasm. Murein D,D-carboxypeptidase (murein5px4p) (periplasm) (EC 3.4.16.4), encoded by dacA or dacB or dacC or dacD or ampH or yfeW. MetaNetX MNXR143206.
- H2O + Two disacharide linked murein units, pentapeptide crosslinked tetrapeptide (A2pm->D-ala) (middle of chain) -> D-Alanyl-D-alanine + Two disacharide linked murein units, tripeptide crosslinked tetrapeptide (A2pm->D-ala) (middle of chain) in the periplasm. Murein L,D-carboxypeptidase (murein5px4p) (periplasm) (EC 3.4.17.13), encoded by ldtD or ldtA or ldtC or ldtE or ldtB. MetaNetX MNXR143237.
- Two linked disacharide pentapeptide murein units (uncrosslinked, middle of chain) -> D-Alanyl-D-alanine + Two disacharide linked murein units, pentapeptide corsslinked tripeptide (A2pm->A2pm) (middle of chain) in the periplasm. Murein crosslinking transpeptidase 1B:(A2pm->A2pm) (periplasm), encoded by ldtE or ldtD. MetaNetX MNXR143204.
- H2O + Two disacharide linked murein units, pentapeptide corsslinked tripeptide (A2pm->A2pm) (middle of chain) -> D-Alanyl-D-alanine + Two disacharide linked murein units, tripeptide crosslinked tripeptide (A2pm->A2pm) (middle of chain) in the periplasm. Murein L,D-carboxypeptidase (murein5px3p) (periplasm) (EC 3.4.17.13), encoded by ldtD or ldtA or ldtC or ldtE or ldtB. MetaNetX MNXR143241.
- H2O + Two linked disacharide pentapeptide murein units (uncrosslinked, middle of chain) -> D-Alanine + Two linked disacharide pentapeptide and tetrapeptide murein units (uncrosslinked, middle of chain) in the periplasm. Murein D,D-carboxypeptidase (murein5p5p) (periplasm) (EC 3.4.16.4), encoded by dacA or dacB or dacC or dacD or yfeW or ampH. MetaNetX MNXR101431.
- H2O + Two linked disacharide pentapeptide and tetrapeptide murein units (uncrosslinked, middle of chain) -> D-Alanine + Two linked disacharide tetrapeptide murein units (uncrosslinked, middle of chain) in the periplasm. Murein D,D-carboxypeptidase (murein5p4p) (periplasm) (EC 3.4.16.4), encoded by dacA or dacB or dacC or dacD or yfeW or ampH. MetaNetX MNXR143208.
- H2O + Two linked disacharide tetrapeptide murein units (uncrosslinked, middle of chain) -> D-Alanine + Two linked disacharide tetrapeptide and tripeptide murein units (uncrosslinked, middle of chain) in the periplasm. Murein L,D-carboxypeptidase (murein4p4p) (periplasm) (EC 3.4.17.13), encoded by ldtD or ldtA or ldtC or ldtE or ldtB. MetaNetX MNXR143238.
- H2O + Two linked disacharide tetrapeptide and tripeptide murein units (uncrosslinked, middle of chain) -> D-Alanine + Two linked disacharide tripeptide murein units (uncrosslinked, middle of chain) in the periplasm. Murein L,D-carboxypeptidase (murein4p3p) (periplasm) (EC 3.4.17.13), encoded by ldtC or ldtB or ldtA or ldtE or ldtD. MetaNetX MNXR143240.
- H2O + Two linked disacharide pentapeptide murein units (uncrosslinked, middle of chain) -> D-Alanyl-D-alanine + Two linked disacharide pentapeptide and tripeptide murein units (uncrosslinked, middle of chain) in the periplasm. Murein L,D-carboxypeptidase (murein5p5p) (periplasm) (EC 3.4.17.13), encoded by ldtC or ldtE or ldtB or ldtD or ldtA. MetaNetX MNXR143239.
- H2O + Two linked disacharide pentapeptide and tripeptide murein units (uncrosslinked, middle of chain) -> D-Alanine + Two linked disacharide tetrapeptide and tripeptide murein units (uncrosslinked, middle of chain) in the periplasm. Murein D,D-carboxypeptidase (murein5p3p) (periplasm) (EC 3.4.16.4), encoded by dacA or dacB or dacC or dacD or yfeW or ampH. MetaNetX MNXR143209.
- Two linked disacharide pentapeptide murein units (uncrosslinked, middle of chain) [periplasm] + Undecaprenyl-diphospho-N-acetylmuramoyl-(N-acetylglucosamine)-L-ala-D-glu-meso-2,6-diaminopimeloyl-D-ala-D-ala [cytosol] -> H+ [cytosol] + Three linked disacharide pentapeptide murein units (uncrosslinked, middle of chain) [periplasm] + Undecaprenyl diphosphate [cytosol]. Murein polymerizing transglycosylase 2 (three linked units), encoded by (mrcB and murJ and ftsW) or (murJ and ftsW and mtgA) or (mrcA and murJ and ftsW) or (pbpC and murJ and ftsW). MetaNetX MNXR143250.
- Three linked disacharide pentapeptide murein units (uncrosslinked, middle of chain) -> 2 D-Alanine + Three disacharide linked murein units (pentapeptide crosslinked tetrapeptide (A2pm->D-ala) tetrapeptide corsslinked tetrapeptide (A2pm->D-ala)) (middle of chain) in the periplasm. Murein crosslinking transpeptidase 1A:(A2pm->D-ala) (periplasm), encoded by (mrdA and ftsI and mrcA) or (mrdA and ftsI and mrcB). MetaNetX MNXR143205.
- H2O + Three disacharide linked murein units (pentapeptide crosslinked tetrapeptide (A2pm->D-ala) tetrapeptide corsslinked tetrapeptide (A2pm->D-ala)) (middle of chain) -> D-Alanine + Three disacharide linked murein units (tetrapeptide crosslinked tetrapeptide (A2pm->D-ala) & tetrapeptide corsslinked tetrapeptide (A2pm->D-ala)) (middle of chain) in the periplasm. Murein D,D-carboxypeptidase (murein5px4px4p) (periplasm) (EC 3.4.16.4), encoded by dacA or dacB or dacC or dacD or yfeW or ampH. MetaNetX MNXR143207.